Enzymes that catabolize or use essential amino acids
The mTOR pathway and integrating immune regulation. Stephen P Cobbold. Immunology. 2013 Dec;140(4):391-398. PMC3839643, Figure 3

Enzymes that catabolize or use essential amino acids. Each of the amino acids that are considered essential for mammalian cells, because they are unable to synthesize them, are either catabolized (red arrows) or used to synthesize various products (blue arrows) by specific enzymes. Many of these enzymes are up-regulated in dendritic cells in response to inflammation and cytokines (both pro- and anti-inflammatory) or by the action of regulatory T (Treg) cells (highlighted in bold face). For example, arginase 1 (Arg1) and inducible nitric oxide synthase (iNOS/NOS2) can both consume arginine, the availability of which is sensed through the RAG/mammalian target of rapamycin (mTOR) pathway, leading to the inhibition of T-cell proliferation and the promotion of forkhead box P3 (FOXP3) expression ().

Possible Homo sapiens genes, matched automatically to the figure's text: PAH, NOS2, ARG1, TDH, HAL, HDC, AASS, BCAT2, BCAT1, CDO1
